rno-miR-335
Rattus norvegicus, miRTarBase

Content: experimentally tested microRNA to target interactions; genes are those of the organism named

Repressed targets with strong evidence (1):
- Rasa1 (RAS p21 protein activator 1): Luciferase reporter assay, qRT-PCR, Western blot (site TTTAATGTCTCCTTTGCTCTTGC); PMID 20933506
